Organism: Staphylococcus epidermidis (strain ATCC 12228 / FDA PCI 1200)

Sub-pathway: UMP from uracil
Step 1 of 1: Uracil phosphoribosyltransferase, gene upp (SE_1709), UniProt Q8CRN4, EC 2.4.2.9
  UMP + diphosphate = 5-phospho-alpha-D-ribose 1-diphosphate + uracil [RHEA:13017]
  Cofactors: Mg(2+)
  Regulation: Allosterically activated by GTP.
  Function: Catalyzes the conversion of uracil and 5-phospho-alpha-D-ribose 1-diphosphate (PRPP) to UMP and diphosphate.
  Evidence for the pathway: by sequence model

Sub-pathway: UMP from uridine
Step 1 of 1: Uridine kinase, gene udk (SE_1294), UniProt Q8CSB2, EC 2.7.1.48
  uridine + ATP = UMP + ADP + H(+) [RHEA:16825]
  cytidine + ATP = CMP + ADP + H(+) [RHEA:24674]
  Location: Cytoplasm
  Evidence for the pathway: by sequence model

Pathway: UMP biosynthesis via salvage pathway (pyrimidine metabolism) in Staphylococcus epidermidis (strain ATCC 12228 / FDA PCI 1200).
